Reaction: phosphatidylethanolamine (MNXM115) + CO2 (MNXM13) = Phosphatidylserine (MNXM732659)
Mass and charge balanced.

The same reaction in each source database:
- SABIO-RK: Phosphatidylserine = CO2 + Phosphatidylethanolamine

Names: phosphatidylserine decarboxylase
EC numbers: 4.1.1.65 (phosphatidylserine decarboxylase)
Source identifiers: SABIO-RK 2072
MetaNetX MNXR146149
